Possible Homo sapiens genes, matched automatically to the figure's text: SNAI1, CDH2, VWF, CLDN5, PIGF

Caption: TGF-β can increase VEGF/PlGF secretion via the ALK-5 pathway and create a pro-angiogenic milieu for the tumor or induce EndMT by decreasing endothelial properties and increasing the mesenchymal signatures for the tumor to become potentially more invasive.
Paper: Modulation of cerebral endothelial cell function by TGF-β in glioblastoma: VEGF-dependent angiogenesis versus endothelial mesenchymal transition. Shanmugarajan Krishnan, et al. Oncotarget. 2015 Sep 8;6(26):22480-22495. PMC4673177, Figure 8
Pathway figure: Cerebral endothelial cell function by TGFB in glioblastoma: VEGF-dependent angiogenesis versus endothelial mesenchymal transition
